alpha-D-ribose 1-methylphosphonate 5-triphosphate synthase subunit PhnL
KEGG ortholog K05780
Symbol: phnL
EC: 2.7.8.37

[Reactions catalysed]
  ATP + Methylphosphonate <=> alpha-D-Ribose 1-methylphosphonate 5-triphosphate + Adenine (R10185)

[Pathways]
  Phosphonate and phosphinate metabolism (map00440)
  Metabolic pathways (map01100)

[Functional classification]
  Enzymes > 2. Transferases > 2.7  Transferring phosphorus-containing groups > 2.7.8  Transferases for other substituted phosphate groups > 2.7.8.37  alpha-D-ribose 1-methylphosphonate 5-triphosphate synthase

[Genes in model organisms]
  Escherichia coli K-12 MG1655: phnL
  Pseudomonas aeruginosa PAO1: PA3375

[Cross-references]
  COG: COG4778
  GO: 0061693

[References]
  Kamat SS et al. Intermediates in the transformation of phosphonates to phosphate by bacteria. Nature 480:570-3 (2011) doi:10.1038/nature10622
